# pectin degradation locus of Flavobacterium johnsoniae (PUL0476)

Experimentally studied polysaccharide utilization locus (dbCAN-PUL).
Substrate: pectin
Direction: degradation
Organism: Flavobacterium johnsoniae
Genome: NC_009441.1 , 2361555-2383192
Loci: Fjoh_2019-Fjoh_2029
Evidence: growth assay
PMID: 19717629
CAZyme families: GH2,GH29|CBM32|CBM32,GH43_18,GH43_26,GH43_31,GH5_13
Paper: Novel features of the polysaccharide-digesting gliding bacterium Flavobacterium johnsoniae as revealed by genome sequence analysis. 19717629, Appl Environ Microbiol. 2009 Nov;75(21):6864-75. doi: 10.1128/AEM.01495-09. Epub 2009 Aug 28.

The 6.10-Mb genome sequence of the aerobic chitin-digesting gliding bacterium Flavobacterium johnsoniae (phylum Bacteroidetes) is presented. F. johnsoniae is a model organism for studies of bacteroidete gliding motility, gene regulation, and biochemistry. The mechanism of F. johnsoniae gliding is novel, and genome analysis confirms that it does not involve well-studied motility organelles, such as flagella or type IV pili. The motility machinery is composed of Gld proteins in the cell envelope that are thought to comprise the "motor" and SprB, which is thought to function as a cell surface adhesin that is propelled by the motor. Analysis of the genome identified genes related to sprB that may encode alternative adhesins used for movement over different surfaces. Comparative genome analysis revealed that some of the gld and spr genes are found in nongliding bacteroidetes and may encode components of a novel protein secretion system. F. johnsoniae digests proteins, and 125 predicted peptidases were identified. F. johnsoniae also digests numerous polysaccharides, and 138 glycoside hydrolases, 9 polysaccharide lyases, and 17 carbohydrate esterases were predicted. The unexpected ability of F. johnsoniae to digest hemicelluloses, such as xylans, mannans, and xyloglucans, was predicted based on the genome analysis and confirmed experimentally. Numerous predicted cell surface proteins related to Bacteroides thetaiotaomicron SusC and SusD, which are likely involved in binding of oligosaccharides and transport across the outer membrane, were also identified. Genes required for synthesis of the novel outer membrane flexirubin pigments were identified by a combination of genome analysis and genetic experiments. Genes predicted to encode components of a multienzyme nonribosomal peptide synthetase were identified, as were novel aspects of gene regulation. The availability of techniques for genetic manipulation allows rapid exploration of the features identified for the polysaccharide-digesting gliding bacteroidete F. johnsoniae.

Genes in order:

FJOH_RS10520, 1-3951 (-): transcription factor, HTH_11,HTH_AraC,DBD-SUPERFAMILY + 0036286,DBD-SUPERFAMILY + 0035607
FJOH_RS10525, 4342-7359 (+): transporter, TC 1.B.14.6.1
FJOH_RS10530, 7376-8899 (+): RagB/SusD family nutrient uptake outer membrane protein
FJOH_RS10535, 9179-10351 (+): CAZyme, GH5_13
FJOH_RS10540, 10630-11658 (+): CAZyme, GH43_18
FJOH_RS10545, 11857-13668 (+): CAZyme, GH2
FJOH_RS10550, 13901-14923 (+): CAZyme, GH43_26
FJOH_RS10555, 14948-16126 (+): galactose mutarotase
FJOH_RS10560, 16323-17300 (+): CAZyme, GH43_31
FJOH_RS10565, 17485-19584 (+): CAZyme, GH29 + CBM32 + CBM32
FJOH_RS10570 (nagB), 19725-21638 (+): signal transduction protein, PIG-L